Ortholog: two-component system, OmpR family, manganese sensing sensor histidine kinase
KEGG ortholog K11520
Symbol: manS
EC: 2.7.13.3

[Pathways]
Two-component system (map02020)

[Genes in model organisms]
Synechocystis sp. PCC 6803: slr0640
